Pathway: LOS core biosynthesis
Organism: Campylobacter jejuni subsp. jejuni serotype O:2 (strain ATCC 700819 / NCTC 11168)

Class: Bacterial outer membrane biogenesis

Member: Phosphoheptose isomerase 1, gene gmhA1 (Cj1149c), UniProt Q9PNE6, EC 5.3.1.28
  2 D-sedoheptulose 7-phosphate = D-glycero-alpha-D-manno-heptose 7-phosphate + D-glycero-beta-D-manno-heptose 7-phosphate [RHEA:27489]
  Cofactors: Zn(2+)
  Location: Cytoplasm
  Function: Catalyzes the isomerization of sedoheptulose 7-phosphate in D-glycero-D-manno-heptose 7-phosphate.
Member: D-glycero-alpha-D-manno-heptose-1,7-bisphosphate 7-phosphatase, gene gmhB (Cj1152c), UniProt Q6TG07, EC 3.1.3.83
  D-glycero-alpha-D-manno-heptose 1,7-bisphosphate + H2O = D-glycero-alpha-D-manno-heptose 1-phosphate + phosphate [RHEA:28522] PMID:31449400
  Cofactors: Mg(2+), Zn(2+)
  Location: Cytoplasm
Member: Bifunctional protein HldE, gene hldE (Cj1150c), UniProt Q6TG09, EC 2.7.1.167, 2.7.7.70
  D-glycero-beta-D-manno-heptose 7-phosphate + ATP = D-glycero-beta-D-manno-heptose 1,7-bisphosphate + ADP + H(+) [RHEA:27473]
  D-glycero-beta-D-manno-heptose 1-phosphate + ATP + H(+) = ADP-D-glycero-beta-D-manno-heptose + diphosphate [RHEA:27465]
  Function: Catalyzes the phosphorylation of D-glycero-D-manno-heptose 7-phosphate at the C-1 position to selectively form D-glycero-beta-D-manno-heptose-1,7-bisphosphate.
  Function: Catalyzes the ADP transfer from ATP to D-glycero-beta-D-manno-heptose 1-phosphate, yielding ADP-D-glycero-beta-D-manno-heptose.
Member: Lipooligosaccharide heptosyltransferase 2, gene waaF (Cj1148), UniProt Q0P9A8, EC 2.4.99.24
  an L-alpha-D-Hep-(1->5)-[alpha-Kdo-(2->4)]-alpha-Kdo-(2->6)-lipid A + ADP-L-glycero-beta-D-manno-heptose = an L-alpha-D-Hep-(1->3)-L-alpha-D-Hep-(1->5)-[alpha-Kdo-(2->4)]-alpha-Kdo-(2->6)-lipid A + ADP + H(+) [RHEA:74071] PMID:11914340
  Evidence for the pathway: experimental (PMID:11914340)
